Deineko2003_CellCycle (BioModels BIOMD0000000208)

Organism: Mammalia
Publication: PMID 14582399
Annotated as: KEGG hsa04110, GO:0000278

The model reproduces Fig 3 of the paper corresponding to the transition to S phase. Units have not been defined for this model because the paper mentions the use of arbitrary units for the various species and parameters. Model reproduced using MathSBML.


Species
- E2F: symbol y1; initial 0.014; UniProt Q01094 E2F1
- pRB: symbol y2; initial 0.006; UniProt P06400 RB1
- Phosphorylated pRB: symbol y3; initial 0; UniProt P06400 RB1
- inactive cycE_cdk2: symbol y4; initial 0; UniProt P24941 CDK2; UniProt P24864 CCNE1
- active cycE_cdk2: symbol y5; initial 0.0001; UniProt P24941 CDK2; UniProt P24864 CCNE1
- AP-1: symbol y6; initial 0; UniProt P05412 JUN

Reactions
1. R1: (nothing) => E2F
   modifier: pRB (lowers the rate)
   rate = emax * k1 * y1 / (k1 * y1 + (k1_prime + k1_double_prime * y1) * y2)
   GO:0006412
2. R2: E2F => (nothing)
   rate = phi1 * y1
   GO:0019941
3. R3: (nothing) => pRB
   modifier: E2F (raises the rate)
   rate = k2 * y1
   GO:0003700, GO:0045727
4. R4: pRB => Phosphorylated pRB
   modifier: active cycE_cdk2 (raises the rate)
   rate = k3 * y2 * y5
   GO:0004693
5. R5: pRB => (nothing)
   rate = phi2 * y2
   GO:0019941
6. R6: Phosphorylated pRB => (nothing)
   rate = phi3 * y3
   GO:0019941
7. R7: (nothing) => inactive cycE_cdk2
   modifier: E2F (raises the rate)
   rate = k4 * y1
   GO:0003700, GO:0045727
8. R8: (nothing) => inactive cycE_cdk2
   modifier: AP-1 (raises the rate)
   rate = k4_double_prime * y6
   GO:0003700, GO:0045727
9. R9: inactive cycE_cdk2 => active cycE_cdk2
   rate = k4i * y4 * y5
   GO:0000082
10. R10: active cycE_cdk2 => inactive cycE_cdk2
   rate = k4a * y5
11. R11: inactive cycE_cdk2 => (nothing)
   rate = phi4i * y4
12. R12: active cycE_cdk2 => (nothing)
   rate = phi4a * y5
   GO:0019941
13. R13: (nothing) => AP-1
   modifier: E2F
   rate = k6 * y1
   GO:0045727, GO:0003700
14. R14: (nothing) => AP-1
   rate = F6
   GO:0006412
15. R15: AP-1 => (nothing)
   rate = phi6 * y6
   GO:0019941

Rules and equations
- F6 = {0.044 if time <= 60; otherwise 0}

Parameters
emax = 2; k1 = 1; k1_prime = 1; k1_double_prime = 10; phi1 = 0.1; k2 = 1; k3 = 0.4; phi2 = 0.01; phi3 = 0.1; k4 = 0.09; k4_double_prime = 0.1; k4i = 1
k4a = 2; phi4i = 0.01; phi4a = 0.01; k6 = 0; phi6 = 0.1